A compound

Properties
Formula: C20H33N5O16P2
Exact mass: 661.1398
Mol weight: 661.45

Reactions
UDP-2-acetamido-4-(D-alanylamino)-2,4,6-trideoxy-alpha-D-glucopyranose <=> this compound (R12558, EC 5.1.3.-)
this compound + H2O <=> 2-Acetamido-4-(D-alanylamino)-2,4,6-trideoxy-D-mannopyranose + UDP (R12559, EC 3.6.1.-)

Pathways
O-Antigen nucleotide sugar biosynthesis (map00541)
Metabolic pathways (map01100)
Biosynthesis of nucleotide sugars (map01250)

This compound is UDP-2-acetamido-4-(D-alanylamino)-2,4,6-trideoxy-alpha-D-mannopyranose.
KEGG compound C22248

Cross-references
PubChem: 405226436
